Transport systems of one family in the Transporter Classification Database (α-Type Channels).

MPXVgp120 viroporin protein of 100 aas and 1 C-terminal TMS.
  Example: MPXVgp120 viroporin of Monkeypox virus
  Substrates: ion
  Protein: WBK62749.1 - MPXVgp120 - Monkeypox virus - 1 TMS

Putative viroporin of 65 aas and 2 TMSs, SWPV1-219.
  Example: SWPV1-219 of Shearwater pox virus
  Substrates: ion
  Protein: ARE67728.1 - SWPV1-219 - Shearwaterpox virus - 2 TMS

IMV membrane protein, putative viroporin, of 74 aas and 1 C-terminal TMS.
  Example: Viroporin of Nile crocodilepox virus
  Substrates: ion
  Protein: YP_784320.1 - IMV membrane protein - Nile crocodilepox virus - 1 TMS

This is The gp120 Viroporin (gp120-VP) Family (TC 1.A.145).